Protein ubiquitination in Saccharomyces cerevisiae (strain ATCC 204508 / S288c) (Baker's yeast) (part 1 of 2)

Class: Protein modification

Member: Anaphase-promoting complex subunit 1, gene APC1 (YNL172W), UniProt P53886
  Location: Nucleus. Cytoplasm. Cytoplasm, cytoskeleton, spindle pole
  Function: Component of the anaphase promoting complex/cyclosome (APC/C), a cell cycle-regulated E3 ubiquitin-protein ligase complex that controls progression through mitosis and the G1 phase of the cell cycle. The APC/C is thought to confer substrate specificity and, in the presence of ubiquitin-conjugating E2 enzymes, it catalyzes the formation of protein-ubiquitin conjugates that are subsequently degraded by the 26S proteasome. In early mitosis, the APC/C is activated by CDC20 and targets securin PDS1, the B-type cyclin CLB5, and other anaphase inhibitory proteins for proteolysis, thereby triggering the separation of sister chromatids at the metaphase-to-anaphase transition. In late mitosis and in G1, degradation of CLB5 allows activation of the APC/C by CDH1, which is needed to destroy CDC20 and the B-type cyclin CLB2 to allow exit from mitosis and creating the low CDK state necessary for cytokinesis and for reforming prereplicative complexes in G1 prior to another round of replication.
Member: Anaphase-promoting complex subunit 11, gene APC11 (YDL008W), UniProt Q12157, EC 6.3.2.-
  Function: Probably catalytic subunit of the anaphase promoting complex/cyclosome (APC/C), a cell cycle-regulated E3 ubiquitin-protein ligase complex that controls progression through mitosis and the G1 phase of the cell cycle. The APC/C is thought to confer substrate specificity and, in the presence of ubiquitin-conjugating E2 enzymes, it catalyzes the formation of protein-ubiquitin conjugates that are subsequently degraded by the 26S proteasome. In early mitosis, the APC/C is activated by CDC20 and targets securin PDS1, the B-type cyclin CLB5, and other anaphase inhibitory proteins for proteolysis, thereby triggering the separation of sister chromatids at the metaphase-to-anaphase transition. In late mitosis and in G1, degradation of CLB5 allows activation of the APC/C by CDH1, which is needed to destroy CDC20 and the B-type cyclin CLB2 to allow exit from mitosis and creating the low CDK state necessary for cytokinesis and for reforming prereplicative complexes in G1 prior to another round of replication. APC11 is required to recruit the ubiquitin-conjugating enzyme E2 to the APC/C.
Member: Anaphase-promoting complex subunit 2, gene APC2 (YLR127C), UniProt Q12440
  Location: Cytoplasm. Nucleus
  Function: Component of the anaphase promoting complex/cyclosome (APC/C), a cell cycle-regulated E3 ubiquitin-protein ligase complex that controls progression through mitosis and the G1 phase of the cell cycle. The APC/C is thought to confer substrate specificity and, in the presence of ubiquitin-conjugating E2 enzymes, it catalyzes the formation of protein-ubiquitin conjugates that are subsequently degraded by the 26S proteasome. In early mitosis, the APC/C is activated by CDC20 and targets securin PDS1, the B-type cyclin CLB5, and other anaphase inhibitory proteins for proteolysis, thereby triggering the separation of sister chromatids at the metaphase-to-anaphase transition. In late mitosis and in G1, degradation of CLB5 allows activation of the APC/C by CDH1, which is needed to destroy CDC20 and the B-type cyclin CLB2 to allow exit from mitosis and creating the low CDK state necessary for cytokinesis and for reforming prereplicative complexes in G1 prior to another round of replication.
Member: Anaphase-promoting complex subunit 4, gene APC4 (YDR118W), UniProt Q04601
  Location: Cytoplasm. Nucleus
  Function: Component of the anaphase promoting complex/cyclosome (APC/C), a cell cycle-regulated E3 ubiquitin-protein ligase complex that controls progression through mitosis and the G1 phase of the cell cycle. The APC/C is thought to confer substrate specificity and, in the presence of ubiquitin-conjugating E2 enzymes, it catalyzes the formation of protein-ubiquitin conjugates that are subsequently degraded by the 26S proteasome. In early mitosis, the APC/C is activated by CDC20 and targets securin PDS1, the B-type cyclin CLB5, and other anaphase inhibitory proteins for proteolysis, thereby triggering the separation of sister chromatids at the metaphase-to-anaphase transition. In late mitosis and in G1, degradation of CLB5 allows activation of the APC/C by CDH1, which is needed to destroy CDC20 and the B-type cyclin CLB2 to allow exit from mitosis and creating the low CDK state necessary for cytokinesis and for reforming prereplicative complexes in G1 prior to another round of replication.
Member: Anaphase-promoting complex subunit 5, gene APC5 (YOR249C), UniProt Q08683
  Location: Nucleus
  Function: Component of the anaphase promoting complex/cyclosome (APC/C), a cell cycle-regulated E3 ubiquitin-protein ligase complex that controls progression through mitosis and the G1 phase of the cell cycle. The APC/C is thought to confer substrate specificity and, in the presence of ubiquitin-conjugating E2 enzymes, it catalyzes the formation of protein-ubiquitin conjugates that are subsequently degraded by the 26S proteasome. In early mitosis, the APC/C is activated by CDC20 and targets securin PDS1, the B-type cyclin CLB5, and other anaphase inhibitory proteins for proteolysis, thereby triggering the separation of sister chromatids at the metaphase-to-anaphase transition. In late mitosis and in G1, degradation of CLB5 allows activation of the APC/C by CDH1, which is needed to destroy CDC20 and the B-type cyclin CLB2 to allow exit from mitosis and creating the low CDK state necessary for cytokinesis and for reforming prereplicative complexes in G1 prior to another round of replication.
Member: Anaphase-promoting complex subunit 9, gene APC9 (YLR102C), UniProt Q12107
  Location: Cytoplasm. Nucleus
  Function: Component of the anaphase promoting complex/cyclosome (APC/C), a cell cycle-regulated E3 ubiquitin-protein ligase complex that controls progression through mitosis and the G1 phase of the cell cycle. The APC/C is thought to confer substrate specificity and, in the presence of ubiquitin-conjugating E2 enzymes, it catalyzes the formation of protein-ubiquitin conjugates that are subsequently degraded by the 26S proteasome. In early mitosis, the APC/C is activated by CDC20 and targets securin PDS1, the B-type cyclin CLB5, and other anaphase inhibitory proteins for proteolysis, thereby triggering the separation of sister chromatids at the metaphase-to-anaphase transition. In late mitosis and in G1, degradation of CLB5 allows activation of the APC/C by CDH1, which is needed to destroy CDC20 and the B-type cyclin CLB2 to allow exit from mitosis and creating the low CDK state necessary for cytokinesis and for reforming prereplicative complexes in G1 prior to another round of replication.
Member: E3 ubiquitin-protein ligase BRE1, gene BRE1 (YDL074C), UniProt Q07457, EC 2.3.2.27
  S-ubiquitinyl-[E2 ubiquitin-conjugating enzyme]-L-cysteine + [acceptor protein]-L-lysine = [E2 ubiquitin-conjugating enzyme]-L-cysteine + N(6)-ubiquitinyl-[acceptor protein]-L-lysine. PMID:12535538
  Location: Nucleus
Member: Ubiquitin ligase-binding protein BUL1, gene BUL1 (YMR275C), UniProt P48524
  Location: Cytoplasm
  Function: Component of a RSP5 ubiquitin ligase complex which specifies polyubiquitination and intracellular trafficking of the general amino acid permease GAP1 as well as other permeases such as PMA1. The RSP5-BUL1/2 complex is also necessary for the heat-shock element (HSE)-mediated gene expression, nitrogen starvation GLN3-dependent transcription and pressure-induced differential regulation of the 2 tryptophan permeases TAT1 and TAT2.
Member: Ubiquitin ligase-binding protein BUL2, gene BUL2 (YML111W), UniProt Q03758
  Location: Cytoplasm
  Function: Component of a RSP5 ubiquitin ligase complex which specifies polyubiquitination and intracellular trafficking of the general amino acid permease GAP1 as well as other permeases such as PMA1. The RSP5-BUL1/2 complex is also necessary for the heat-shock element (HSE)-mediated gene expression, nitrogen starvation GLN3-dependent transcription and pressure-induced differential regulation of the 2 tryptophan permeases TAT1 and TAT2.
Member: Anaphase-promoting complex subunit CDC16, gene CDC16 (YKL022C), UniProt P09798
  Location: Nucleus
  Function: Component of the anaphase promoting complex/cyclosome (APC/C), a cell cycle-regulated E3 ubiquitin-protein ligase complex that controls progression through mitosis and the G1 phase of the cell cycle. The APC/C is thought to confer substrate specificity and, in the presence of ubiquitin-conjugating E2 enzymes, it catalyzes the formation of protein-ubiquitin conjugates that are subsequently degraded by the 26S proteasome. In early mitosis, the APC/C is activated by CDC20 and targets securin PDS1, the B-type cyclin CLB5, and other anaphase inhibitory proteins for proteolysis, thereby triggering the separation of sister chromatids at the metaphase-to-anaphase transition. In late mitosis and in G1, degradation of CLB5 allows activation of the APC/C by CDH1, which is needed to destroy CDC20 and the B-type cyclin CLB2 to allow exit from mitosis and creating the low CDK state necessary for cytokinesis and for reforming prereplicative complexes in G1 prior to another round of replication.
Member: Anaphase-promoting complex subunit CDC23, gene CDC23 (YHR166C), UniProt P16522
  Location: Nucleus. Chromosome, centromere, kinetochore
  Function: Component of the anaphase promoting complex/cyclosome (APC/C), a cell cycle-regulated E3 ubiquitin-protein ligase complex that controls progression through mitosis and the G1 phase of the cell cycle. The APC/C is thought to confer substrate specificity and, in the presence of ubiquitin-conjugating E2 enzymes, it catalyzes the formation of protein-ubiquitin conjugates that are subsequently degraded by the 26S proteasome. In early mitosis, the APC/C is activated by CDC20 and targets securin PDS1, the B-type cyclin CLB5, and other anaphase inhibitory proteins for proteolysis, thereby triggering the separation of sister chromatids at the metaphase-to-anaphase transition. In late mitosis and in G1, degradation of CLB5 allows activation of the APC/C by CDH1, which is needed to destroy CDC20 and the B-type cyclin CLB2 to allow exit from mitosis and creating the low CDK state necessary for cytokinesis and for reforming prereplicative complexes in G1 prior to another round of replication.
Member: Anaphase-promoting complex subunit CDC26, gene CDC26 (YFR036W), UniProt P14724
  Location: Nucleus
  Function: Component of the anaphase promoting complex/cyclosome (APC/C), a cell cycle-regulated E3 ubiquitin-protein ligase complex that controls progression through mitosis and the G1 phase of the cell cycle. The APC/C is thought to confer substrate specificity and, in the presence of ubiquitin-conjugating E2 enzymes, it catalyzes the formation of protein-ubiquitin conjugates that are subsequently degraded by the 26S proteasome. In early mitosis, the APC/C is activated by CDC20 and targets securin PDS1, the B-type cyclin CLB5, and other anaphase inhibitory proteins for proteolysis, thereby triggering the separation of sister chromatids at the metaphase-to-anaphase transition. In late mitosis and in G1, degradation of CLB5 allows activation of the APC/C by CDH1, which is needed to destroy CDC20 and the B-type cyclin CLB2 to allow exit from mitosis and creating the low CDK state necessary for cytokinesis and for reforming prereplicative complexes in G1 prior to another round of replication.
Member: Anaphase-promoting complex subunit CDC27, gene CDC27 (YBL084C), UniProt P38042
  Location: Cytoplasm. Nucleus
  Function: Component of the anaphase promoting complex/cyclosome (APC/C), a cell cycle-regulated E3 ubiquitin-protein ligase complex that controls progression through mitosis and the G1 phase of the cell cycle. The APC/C is thought to confer substrate specificity and, in the presence of ubiquitin-conjugating E2 enzymes, it catalyzes the formation of protein-ubiquitin conjugates that are subsequently degraded by the 26S proteasome. In early mitosis, the APC/C is activated by CDC20 and targets securin PDS1, the B-type cyclin CLB5, and other anaphase inhibitory proteins for proteolysis, thereby triggering the separation of sister chromatids at the metaphase-to-anaphase transition. In late mitosis and in G1, degradation of CLB5 allows activation of the APC/C by CDH1, which is needed to destroy CDC20 and the B-type cyclin CLB2 to allow exit from mitosis and creating the low CDK state necessary for cytokinesis and for reforming prereplicative complexes in G1 prior to another round of replication.
Member: Ubiquitin-conjugating enzyme E2-34 kDa, gene CDC34 (YDR054C), UniProt P14682, EC 2.3.2.23
  S-ubiquitinyl-[E1 ubiquitin-activating enzyme]-L-cysteine + [E2 ubiquitin-conjugating enzyme]-L-cysteine = [E1 ubiquitin-activating enzyme]-L-cysteine + S-ubiquitinyl-[E2 ubiquitin-conjugating enzyme]-L-cysteine.
  Location: Cytoplasm. Nucleus
  Evidence for the pathway: by sequence model
Member: Cell division control protein 4, gene CDC4 (YFL009W), UniProt P07834
  Location: Nucleus
  Function: Substrate recognition component of a SCF (SKP1-CUL1-F-box protein) E3 ubiquitin-protein ligase complex which mediates the ubiquitination and subsequent proteasomal degradation of target proteins. Recognizes and binds to phosphorylated target proteins. Directs ubiquitination of the phosphorylated CDK inhibitor SIC1. Involved in the degradation of CDC6 together with CDC34/UBC3 and CDC53, and in restricting the degradation of FAR1 to the nucleus. Is essential for initiation of DNA replication and separation of the spindle pole bodies to form the poles of the mitotic spindle. It also plays a role in bud development, fusion of zygotic nuclei after conjugation and various aspects of sporulation. Required for HTA1-HTB1 locus transcription activation. Required for G1/S and G2/M transition.
Member: Cullin-3, gene CUL3 (YGR003W), UniProt P53202
  Function: As part of the CRL3 E3 ubiquitin ligase complex; polyubiquitylates monoubiquitylated RNA polymerase II subunit RPO21 to trigger its proteolysis; plays a role in global genomic repair.
Member: F-box protein DAS1, gene DAS1 (YJL149W), UniProt P47005
  Function: Substrate recognition component of a SCF (SKP1-CUL1-F-box protein) E3 ubiquitin-protein ligase complex which mediates the ubiquitination and subsequent proteasomal degradation of target proteins. Probably recognizes and binds to phosphorylated target proteins (By similarity).
Member: Anaphase-promoting complex subunit DOC1, gene DOC1 (YGL240W), UniProt P53068
  Location: Cytoplasm. Nucleus
  Function: Component of the anaphase promoting complex/cyclosome (APC/C), a cell cycle-regulated E3 ubiquitin-protein ligase complex that controls progression through mitosis and the G1 phase of the cell cycle. The APC/C is thought to confer substrate specificity and, in the presence of ubiquitin-conjugating E2 enzymes, it catalyzes the formation of protein-ubiquitin conjugates that are subsequently degraded by the 26S proteasome. In early mitosis, the APC/C is activated by CDC20 and targets securin PDS1, the B-type cyclin CLB5, and other anaphase inhibitory proteins for proteolysis, thereby triggering the separation of sister chromatids at the metaphase-to-anaphase transition. In late mitosis and in G1, degradation of CLB5 allows activation of the APC/C by CDH1, which is needed to destroy CDC20 and the B-type cyclin CLB2 to allow exit from mitosis and creating the low CDK state necessary for cytokinesis and for reforming prereplicative complexes in G1 prior to another round of replication. DOC1 is required, together with the coactivators CDH1 and CDC20, for recognition and binding of the substrates.
Member: GID complex subunit 9, gene FYV10 (YIL097W), UniProt P40492, EC 2.3.2.27
  S-ubiquitinyl-[E2 ubiquitin-conjugating enzyme]-L-cysteine + [acceptor protein]-L-lysine = [E2 ubiquitin-conjugating enzyme]-L-cysteine + N(6)-ubiquitinyl-[acceptor protein]-L-lysine. PMID:22044534
  Location: Cytoplasm. Nucleus
  Function: Component of the GID E3 ligase complex recruiting N termini and catalyzing ubiquitination of proteins targeted for degradation. GID E3 is regulated through assembly with interchangeable N-degron-binding substrate receptors induced by distinct environmental perturbations (PubMed:12686616, PubMed:22044534, PubMed:31708416). Required for the adaptation to the presence of glucose in the growth medium; mediates in association with the substrate receptor VID24/GID4 the degradation of enzymes involved in gluconeogenesis when cells are shifted to glucose-containing medium (PubMed:12686616, PubMed:31708416). Required for proteasome-dependent catabolite degradation of fructose-1,6-bisphosphatase (FBP1), malate dehydrogenase (MDH2), and other gluconeogenic enzymes (PubMed:12686616, PubMed:22044534, PubMed:22645139). May catalyze ubiquitination of target proteins in complex with RMD5 (Probable). Required for survival upon exposure to K1 killer toxin (PubMed:12663529).
  Evidence for the pathway: experimental (PMID:22044534)
Member: SCF E3 ubiquitin ligase complex F-box protein GRR1, gene GRR1 (YJR090C), UniProt P24814
  Location: Membrane
  Function: Substrate recognition component of a SCF (SKP1-CUL1-F-box protein) E3 ubiquitin-protein ligase complex which mediates the ubiquitination and subsequent proteasomal degradation of target proteins. Recognizes and directs ubiquitination of phosphorylated CLN1, CLN2 and GIC2. Probably constitutes the primary response element required for the generation or interpretation of the signal that induces glucose repression.
Member: E3 ubiquitin-protein ligase HEL1, gene HEL1 (YKR017C), UniProt P36113, EC 2.3.2.31
  [E2 ubiquitin-conjugating enzyme]-S-ubiquitinyl-L-cysteine + [acceptor protein]-L-lysine = [E2 ubiquitin-conjugating enzyme]-L-cysteine + [acceptor protein]-N(6)-ubiquitinyl-L-lysine.
  Function: Probable ubiquitin-protein ligase involved in the degradation-related ubiquitination of histones. Contributes to the post-translational regulation of histone protein levels by polyubiquitination of excess histones for subsequent degradation.
  Evidence for the pathway: curator inference
Member: E3 ubiquitin-protein ligase HEL2, gene HEL2 (YDR266C), UniProt Q05580, EC 2.3.2.27
  S-ubiquitinyl-[E2 ubiquitin-conjugating enzyme]-L-cysteine + [acceptor protein]-L-lysine = [E2 ubiquitin-conjugating enzyme]-L-cysteine + N(6)-ubiquitinyl-[acceptor protein]-L-lysine. PMID:22570702, PMID:28757607, PMID:28943311, PMID:30609991, PMID:30718516, PMID:30893611
  Location: Cytoplasm
  Evidence for the pathway: experimental (PMID:22570702, PMID:28757607, PMID:28943311, PMID:30609991, PMID:30718516, PMID:30893611, PMID:31819057)
Member: ERAD-associated E3 ubiquitin-protein ligase HRD1, gene HRD1 (YOL013C), UniProt Q08109, EC 2.3.2.27
  S-ubiquitinyl-[E2 ubiquitin-conjugating enzyme]-L-cysteine + [acceptor protein]-L-lysine = [E2 ubiquitin-conjugating enzyme]-L-cysteine + N(6)-ubiquitinyl-[acceptor protein]-L-lysine.
  Location: Endoplasmic reticulum membrane; Multi-pass membrane protein
Member: RING-box protein HRT1, gene HRT1 (YOL133W), UniProt Q08273
  Location: Cytoplasm. Nucleus
  Function: Core component of multiple cullin-RING-based E3 ubiquitin-protein ligase complexes (CRLs), which mediate the ubiquitination of target proteins. Recruits the E2 ubiquitin-conjugating enzyme CDC34/UBC3 to the complex and brings it into close proximity to the substrate. Also stimulates CDC34/UBC3 autoubiquitination and promotes the neddylation of CDC53 and RTT101. Component of the SCF(CDC4) ubiquitin ligase required for ubiquitination of the cyclin-dependent kinase inhibitor SIC1 and for the G1-to-S phase transition. Component of the RTT101(MMS1-MMS22) ubiquitin ligase that promotes fork progression through damaged DNA or natural pause sites. Component of the CRL3(ELA1) ubiquitin ligase required for ubiquitination of RPB1, the largest subunit of RNA polymerase II (Pol II), which targets Pol II for proteasomal degradation in DNA-damaged cells.
Member: F-box protein HRT3, gene HRT3 (YLR097C), UniProt Q12347
  Function: Substrate recognition component of a SCF (SKP1-CUL1-F-box protein) E3 ubiquitin-protein ligase complex which mediates the ubiquitination and subsequent proteasomal degradation of target proteins. Probably recognizes and binds to phosphorylated target proteins (By similarity).
Member: E3 ubiquitin-protein ligase HUL5, gene HUL5 (YGL141W), UniProt P53119, EC 2.3.2.26
  S-ubiquitinyl-[E2 ubiquitin-conjugating enzyme]-L-cysteine + [acceptor protein]-L-lysine = [E2 ubiquitin-conjugating enzyme]-L-cysteine + N(6)-ubiquitinyl-[acceptor protein]-L-lysine. PMID:17190603, PMID:21983566
  Location: Cytoplasm, cytosol. Nucleus
  Evidence for the pathway: experimental (PMID:17190603, PMID:21983566)
Member: ATP-dependent DNA repair protein/ubiquitin-protein ligase E3 IRC20, gene IRC20 (YLR247C), UniProt Q06554, EC 2.3.2.27, 3.6.4.-
  S-ubiquitinyl-[E2 ubiquitin-conjugating enzyme]-L-cysteine + [acceptor protein]-L-lysine = [E2 ubiquitin-conjugating enzyme]-L-cysteine + N(6)-ubiquitinyl-[acceptor protein]-L-lysine. PMID:24155900
  ATP + H2O => ADP + phosphate + H(+) [RHEA:13065] PMID:33202365
  Cofactors: Mg(2+)
  Location: Nucleus
  Evidence for the pathway: experimental (PMID:24155900)
Member: E3 ubiquitin-protein ligase ITT1, gene ITT1 (YML068W), UniProt Q04638, EC 2.3.2.31
  [E2 ubiquitin-conjugating enzyme]-S-ubiquitinyl-L-cysteine + [acceptor protein]-L-lysine = [E2 ubiquitin-conjugating enzyme]-L-cysteine + [acceptor protein]-N(6)-ubiquitinyl-L-lysine.
  Evidence for the pathway: experimental (PMID:37951215)
Member: E3 ubiquitin-protein ligase MAG2, gene MAG2 (YLR427W), UniProt Q06436, EC 2.3.2.27
  S-ubiquitinyl-[E2 ubiquitin-conjugating enzyme]-L-cysteine + [acceptor protein]-L-lysine = [E2 ubiquitin-conjugating enzyme]-L-cysteine + N(6)-ubiquitinyl-[acceptor protein]-L-lysine. PMID:30893611
  Location: Cytoplasm
  Evidence for the pathway: experimental (PMID:30893611)
Member: Mitochondrial distribution and morphology protein 30, gene MDM30 (YLR368W), UniProt Q05930
  Location: Cytoplasm. Mitochondrion
  Function: Substrate recognition component of a SCF (SKP1-CUL1-F-box protein) E3 ubiquitin-protein ligase complex which mediates the ubiquitination and subsequent proteasomal degradation of target proteins. Probably recognizes and binds to phosphorylated target proteins (By similarity). Recognizes FZO1 and regulates the amount of FZO1. Regulatory factor for the mitochondrial fusion machinery. Required for mitochondrial DNA maintenance.
Member: F-box protein MET30, gene MET30 (YIL046W), UniProt P39014
  Location: Cytoplasm. Nucleus
  Function: Substrate-recognition component of the SCF(Met30) complex, an E3 ubiquitin ligase complex that mediates the ubiquitination and subsequent proteasomal degradation of target proteins (PubMed:10637232, PubMed:14660673, PubMed:9716410). Negatively regulates sulfur amino acids biosynthesis genes expression (PubMed:15689486, PubMed:15870262, PubMed:8524217). Controls cell cycle function (being required for the G1/S transition and M-phase but not the S-phase), sulfur metabolism, and methionine biosynthesis as part of the SCF(Met30) complex (PubMed:15689486, PubMed:15870262, PubMed:8524217). Required for the efficient binding of CDC45 and MCM proteins to origins of replication (PubMed:15689486, PubMed:15870262, PubMed:8524217). Required for efficient expression of G1 cyclins (PubMed:15870262). The SCF(Met30) complex catalyzes ubiquitination and degradation of the Cdk-inhibitory kinase SWE1 (PubMed:9716410). Involved in the S-adenosylmethionine (AdoMet)-mediated inhibition of the transcription function of MET4 (PubMed:10637232, PubMed:8524217). The SCF(Met30) complex mediates ubiquitination and subsequent degradation of MET4 and the cellular response to cadmium (PubMed:10637232). The SCF(Met30) complex acts as an inhibitor of autophagy by promoting ubiquitination and degradation of ATG9 in normal conditions (PubMed:33443148).
  Evidence for the pathway: experimental (PMID:33443148, PMID:9716410)
Member: Ubiquitin-conjugating enzyme variant MMS2, gene MMS2 (YGL087C), UniProt P53152
  Location: Cytoplasm, cytosol. Nucleus
  Function: Promotes the template-switching (TS) branch of the DNA damage tolerance (DDT) pathway (also known as the post-replication repair (PRR) pathway), that bypasses replication-blocking lesions without removing them (PubMed:10880451). Together with ubiquitin-protein ligase RAD5 and ubiquitin-conjugating enzyme UBC13, synthesizes 'Lys-63'-linked polyubiquitin chains on monoubiquitinated POL30/PCNA, to promote template-switching to the newly synthesized sister chromatid for error-free synthesis past the DNA lesion (PubMed:10880451, PubMed:25690888).
  Evidence for the pathway: experimental (PMID:25690888)
Member: Anaphase-promoting complex subunit MND2, gene MND2 (YIR025W), UniProt P40577
  Function: Component of the anaphase promoting complex/cyclosome (APC/C), a cell cycle-regulated E3 ubiquitin-protein ligase complex that controls progression through mitosis and the G1 phase of the cell cycle. The APC/C is thought to confer substrate specificity and, in the presence of ubiquitin-conjugating E2 enzymes, it catalyzes the formation of protein-ubiquitin conjugates that are subsequently degraded by the 26S proteasome. In early mitosis, the APC/C is activated by CDC20 and targets securin PDS1, the B-type cyclin CLB5, and other anaphase inhibitory proteins for proteolysis, thereby triggering the separation of sister chromatids at the metaphase-to-anaphase transition. In late mitosis and in G1, degradation of CLB5 allows activation of the APC/C by CDH1, which is needed to destroy CDC20 and the B-type cyclin CLB2 to allow exit from mitosis and creating the low CDK state necessary for cytokinesis and for reforming prereplicative complexes in G1 prior to another round of replication.
Member: General negative regulator of transcription subunit 4, gene MOT2 (YER068W), UniProt P34909, EC 2.3.2.27
  S-ubiquitinyl-[E2 ubiquitin-conjugating enzyme]-L-cysteine + [acceptor protein]-L-lysine = [E2 ubiquitin-conjugating enzyme]-L-cysteine + N(6)-ubiquitinyl-[acceptor protein]-L-lysine. PMID:30609991
  Location: Cytoplasm. Nucleus
  Function: E3 ubiquitin-protein ligase component of the CCR4-NOT core complex, which in the nucleus seems to be a general transcription factor, and in the cytoplasm the major mRNA deadenylase involved in mRNA turnover (PubMed:30609991, PubMed:9463387). The NOT protein subcomplex negatively regulates the basal and activated transcription of many genes (PubMed:9463387). Preferentially affects TC-type TATA element-dependent transcription. Could directly or indirectly inhibit component(s) of the general transcription machinery (PubMed:9463387). In the cytoplasm, catalyzes monoubiquitination of RPS7/es7 in response to stalled ribosomes, initiating a HEL2-dependent response that activates the No-Go Decay (NGD) pathway (PubMed:30609991).
  Evidence for the pathway: experimental (PMID:30609991)
Member: Peroxisome biogenesis factor 10, gene PEX10 (YDR265W), UniProt Q05568, EC 2.3.2.27
  S-ubiquitinyl-[E2 ubiquitin-conjugating enzyme]-L-cysteine + [acceptor protein]-L-lysine = [E2 ubiquitin-conjugating enzyme]-L-cysteine + N(6)-ubiquitinyl-[acceptor protein]-L-lysine. PMID:18644345, PMID:35768507
  Regulation: The E3 ubiquitin-protein ligase activity is stimulated by PEX12.
  Location: Peroxisome membrane; Multi-pass membrane protein
  Evidence for the pathway: experimental (PMID:18644345, PMID:19687296, PMID:22471590, PMID:35768507)
